References for The Na+- or H+-Pumping Formyl Methanofuran Dehydrogenase (FMF-DH) Family (TC 3.D.8)

Deppenmeier, U., V. Müller and G. Gottschalk (1996). Pathways of energy conservation in methanogenic archaea. Arch. Microbiol. 165: 149-163.
Kaesler, B. and P. Schönheit. (1989). The role of sodium ions in methanogenesis. Formaldehyde oxidation to CO2 and 2H2 in methanogenic bacteria is coupled with primary electrogenic Na+ translocation at a stoichiometry of 2-3 Na+/CO2. Eur. J. Biochem. 184: 223-232.
Thauer R.K. (1998). Biochemistry of methanogenesis: a tribute to Marjory Stephenson. Microbiology 144: 2377-2406.